Class: G protein-coupled receptor

Ligands:
Endogenous: CCL1 [CCL1] (agonist, full agonist, selective; pIC50 8.5-9.8; human; PMID 11154210, 16221874, 10419462)
Endogenous: CCL8 [Ccl8] (agonist; mouse)
Endogenous: CCL8 [CCL8] (agonist; human)
ZK 756326 (agonist, full agonist; pIC50 5.7; human; PMID 16221874)
[125I]CCL1 (human) (agonist, full agonist; pKd 8.9-9.7; human; PMID 11154210, 9211859)
[125I]CCL1 (mouse) (agonist, full agonist; pKd 8.7; mouse; PMID 9469461)
vMIP-I (agonist, full agonist; pIC50 8.9-9.9; human; PMID 11154210, 10419462)
vMCC-I (antagonist, selective; pIC50 9.4; human; PMID 10419462)
vMIP-II (antagonist; pIC50 8.1; human; PMID 10419462)

Target: CCR8
Family: Chemokine receptors
Genes: human CCR8; mouse Ccr8; rat Ccr8